Evasion by RSV of host interferon responses

Organism: Homo sapiens
Source: Reactome R-HSA-9833109

Part of: RSV-host interactions

Infection with human respiratory syncytial virus (hRSV) is typically associated with low to undetectable levels of type I interferons (IFNs). Several hRSV proteins interact with host innate immune system factors that support the type I interferon response. Nonstructural proteins NS1 and NS2 localize to mitochondria and nucleus where they bind MAVS, DDX58, TRIM25, IRF3, and CREBBP, affecting DDX58/IFIH1-mediated interferon induction (reviewed by Thornhill & Verhoeven, 2020). Additionally, hRSV nucleoprotein interacts with MDA5 downregulating the interferon response and with PKR (EIF2AK2) blocking the innate immune system signal for shutting down protein translation. Further interactions of the M, SH, and G proteins are reviewed by van Royen et al, 2022.
PMID: 35216012, 32509597

Steps, following the curated links (steps without a link are placed after those that make their inputs):

(1) Association of NS1 (1C) with Cul5 and SCF
hRSV nonstructural protein 1C (NS1) binds to the elongin C (ELOC) and cullin-5 (CUL5) components of the Cul5-SCF complex to direct the ubiquitination and proteasome-dependent degradation of STAT2 (Elliott et al, 2007).
Reaction: 1C + Cul5-SCF complex => 1C:Cul5-SCF
Takes place in: cytosol
Where:
  Cul5-SCF complex = complex of RBX1, CUL5, ELOC, ELOB
  1C:Cul5-SCF = complex of 1C, Cul5-SCF complex
PMID: 17251292
Follows, from another pathway: NS1 (1C) mRNA is translated into protein NS1 (1C) (in Translation of respiratory syncytial virus mRNAs)
Leads to: step 2

(2) Ubiquitination of STAT2
Human signal transducer and activator of transcription 2 (STAT2) is subject to ubiquitination by, among other E3 ubiquitin ligases, a complex consisting of human respiratory syncytial virus (hRSV) protein NS1 with elongin C (ELOC) and cullin-5 (CUL5). This leads to loss of STAT2 protein in RSV-infected cells, which downregulates the host type I interferon response (Elliott et al, 2007).
Reaction: STAT2 + 4 ubiquitin => multiubiquitinated STAT2
Takes place in: cytosol
Catalysed by: 1C:Cul5-SCF, ubiquitin-protein transferase activity (EC 6.3.2.19)
Where:
  ubiquitin = any of RPS27A(1-76), UBA52(1-76), UBB(1-76), UBB(77-152), UBB(153-228), UBC(1-76), UBC(77-152), UBC(153-228), UBC(229-304), UBC(305-380), UBC(381-456), UBC(457-532), UBC(533-608), UBC(609-684)
  multiubiquitinated STAT2 = complex of STAT2, 4 ubiquitin
PMID: 17251292

(3) Recruitment of STAT2 to p-IFNAR1
Phosphorylated tyrosine residue 466 on IFNAR1 acts as a docking site for STAT2. Latent STAT2 is recruited to this phosphotyrosine residue via its SH2 domain (Yan et al, 1996). Infection by human respiratory syncytial virus (hRSV) leads to loss of STAT2 by ubiquitination, catalyzed by a hRSV NS1 complex with elongin C (ELOC) and cullin-5 (CUL5) acting as an E3 ubiquitin ligase, and subsequent proteasomal STAT2 degradation (Elliott et al, 2007).
Reaction: IFNA/B:IFNAR2:p-JAK1:STAT2:p-IFNAR1:p-TYK2 [plasma membrane] + STAT2 [cytosol] => IFNA/B:IFNAR2:p-JAK1:STAT2:p-IFNAR1:p-TYK2:STAT2 [plasma membrane]
Inhibitors (-): multiubiquitinated STAT2 [cytosol]
Where:
  IFNA/B:IFNAR2:p-JAK1:STAT2:p-IFNAR1:p-TYK2 = complex of p-IFNAR1:p-TYK2, IFNA/B:IFNAR2:p-JAK1:STAT2
  p-IFNAR1:p-TYK2 = complex of p-TYK2 {O4'-phospho-L-tyrosine at 1055, O4'-phospho-L-tyrosine at 1054}, p-IFNAR1
  p-IFNAR1: with O4'-phospho-L-tyrosine at 466, O4'-phospho-L-tyrosine at 481
  IFNA/B:IFNAR2:p-JAK1:STAT2 = complex of IFNAR2:p-JAK1:STAT2, IFNA/B
  IFNAR2:p-JAK1:STAT2 = complex of p-JAK1 {O4'-phospho-L-tyrosine}, STAT2, IFNAR2-2
  IFNA/B = any of IFNA, IFNB1
  IFNA = any of IFNA10, IFNA14, IFNA16, IFNA17, IFNA2, IFNA21, IFNA4, IFNA5, IFNA6, IFNA7, IFNA8, IFNA1
  IFNA/B:IFNAR2:p-JAK1:STAT2:p-IFNAR1:p-TYK2:STAT2 = complex of IFNAR2:p-JAK1:STAT2, IFNA/B, STAT2:p-IFNAR1:p-TYK2
  STAT2:p-IFNAR1:p-TYK2 = complex of STAT2, p-TYK2 {O4'-phospho-L-tyrosine at 1055, O4'-phospho-L-tyrosine at 1054}, p-IFNAR1
PMID: 17251292, 8605876
Follows, from another pathway: Phosphorylation of INFAR1 by TYK2 (in Interferon alpha/beta signaling)
Leads on, in another pathway, to: Phosphorylation of STAT2 (in Interferon alpha/beta signaling)

(4) RSV 1B binds DDX58
Human respiratory syncytial virus (RSV) nonstructural protein (NS2 or 1B) interacts with the N-terminal caspase activation recruitment domain (CARD) of DDX58 (RIG-I) upon co-expression in human embryonic kidney 293T (HEK293T) cells (Ling Z et al. 2009). Viral 1B also co-precipitates with endogenous DDX58 during RSV infection in human lung carcinoma (A549) cells. The binding of viral 1B (NS2) is believed to prevent CARD-CARD interactions between DDX58 and MAVS, thereby inhibiting DDX58 (RIG-I)-mediated induction of IFN. In summary, hRSV 1B acts as a multifunctional IFN antagonist, helping the virus to evade host innate immunity (Ling Z et al. 2009; Pei et al, 2021).
Reaction: 1B + DDX58 (RIGI) => DDX58:1B
Takes place in: cytosol
Where:
  DDX58:1B = complex of 1B, DDX58 (RIGI)
PMID: 19193793, 33649232

(5) NS1 (1C) binds to CREBBP
After hRSV nonstructural protein 1C (NS1) localizes to the nucleus, it binds to both phosphorylated IRF3 dimer and CREB-binding protein (CREBBP), preventing association of these two proteins and the subsequent stimulation of expression of interferon-beta (Ren et al, 2011).
Reaction: 1C + CREBBP => CREBBP:1C
Takes place in: nucleoplasm
Where:
  CREBBP:1C = complex of 1C, CREBBP
PMID: 21632562
Follows, from another pathway: NS1 (1C) localizes to nucleus (in Maturation of hRSV A proteins)

(6) NS1 (1C) binds to IRF3
After hRSV nonstructural protein 1C (NS1) localizes to the nucleus, it binds to both phosphorylated IRF3 dimer and CREB-binding protein (CREBBP), preventing association of these two proteins and the subsequent stimulation of expression of interferon-beta (Ren et al, 2011).
Reaction: p-T,4S-IRF3:p-T,4S-IRF3 + 1C => IRF3:1C
Takes place in: nucleoplasm
Where:
  p-T,4S-IRF3:p-T,4S-IRF3 = complex of 2 p-5S-IRF3
  p-5S-IRF3: with O-phospho-L-serine at 396, O-phospho-L-serine at 398, O-phospho-L-serine at 402, O-phospho-L-serine at 405, O-phospho-L-threonine at 404
  IRF3:1C = complex of p-T,4S-IRF3:p-T,4S-IRF3, 1C
PMID: 21632562
Follows, from another pathway: NS1 (1C) localizes to nucleus (in Maturation of hRSV A proteins)

(7) Interaction of CBP/p300 with p-IRF3 dimer
Phosphorylated IRF3 dimer translocated to the nucleus and interacts with the coactivator CBP/p300. This interaction prevents the export of activated IRF3 dimer from nucleus. It may also alter the conformation of the DNA binding domain of IRF3 and induce specific DNA binding of IRF3 (Sato et al, 1998; Yoneyama et al, 1998; Lin et al, 1999). The interaction is inhibited by human respiratory syncytial virus (hRSV) non-structural protein NS1, which binds to both IRF3 and CREBBP (Ren et al, 2011).
Reaction: p-T,4S-IRF3:p-T,4S-IRF3 + CBP/p300 => IRF3-P dimer:CBP/p300
Takes place in: nucleoplasm
Inhibitors (-): CREBBP:1C | IRF3:1C
Where:
  CBP/p300 = any of CREBBP, EP300
  IRF3-P dimer:CBP/p300 = complex of p-T,4S-IRF3:p-T,4S-IRF3, CBP/p300
PMID: 9541017, 9463386, 10082512, 21632562
Follows, from another pathway: Translocation of phosphorylated IRF3,IRF7 dimers into nucleus (in TRAF3-dependent IRF activation pathway)
Leads on, in another pathway, to: p-T,4S-IRF3:p-T,4S-IRF3:CREBBP, EP300 binds promoters of Interferon-beta (in TRAF3-dependent IRF activation pathway)

(8) NS1 (1C) binds to MAVS
hRSV nonstructural protein 1C (NS1) associates with mitochondria and mitochondrial antiviral signaling protein (MAVS, IPS-1). This disrupts the interaction between MAVS and antiviral innate immune response receptor RIG-I (also known as retinoic acid-inducible gene I protein RIG-1 or DExD/H-box helicase 58, DDX58), preventing the formation of the MAVS signalosome complex containing DDX58 or IFIH1, MAVS, TRAF3, and TBK1/IKBKE. NS1 is known to down-regulate interferon (IFN) production and to decrease activation of IFN-related signaling pathways (Boyapalle et al, 2012).
Reaction: MAVS [mitochondrial outer membrane] + 1C [mitochondrial matrix] => 1C:MAVS [mitochondrial outer membrane]
Where:
  1C:MAVS = complex of MAVS, 1C
PMID: 22383950

(9) NS1 binds TRIM25
Human respiratory syncytial virus (RSV) nonstructural 1 (NS1 or 1C) protein has been shown to suppress DDX58 (RIG-1)-mediated type-I interferon (IFN) production in various cells including human epithelial type 2 (HEp-2), human lung carcinoma (A549), and human embryonic kidney 293T (HEK293T) cells (Ban J et al. 2018). Ectopically expressed 1C (NS1) in HEK293T cells was found to target the PRY/SPRY domain of E3 ubiquitin/IFN-stimulated gene 15 (ISG15) ligase tripartite motif–containing protein 25 (TRIM25). The binding to the PRY/SPRY domain prevented the TRIM25-mediated K63-linked ubiquitination of DDX58, which is essential for DDX58 interaction with MAVS (Gack et al, 2007; Ban J et al. 2018).
Structural and biochemical studies suggest that the monomeric form of 1C (NS1) is likely the predominant form (Chatterjee S et al. 2017).
Reaction: TRIM25 + 1C => TRIM25:1C
Takes place in: cytosol
Where:
  TRIM25:1C = complex of TRIM25, 1C
PMID: 17392790, 30558248, 28665409

(10) MAVS and DDX58 interact
Mitochondrial antiviral signaling protein (MAVS, IPS-1) acts as an adaptor linking RIG-I (also known as retinoic acid-inducible gene I protein RIG-1 or DExD/H-box helicase 58, DDX58) and MDA5 (IFIH1) to downstream molecules that activate TBK1 and IKKi (Kawai et al, 2005; Seth et al, 2005).
Reaction: MAVS [mitochondrial outer membrane] + DDX58 (RIGI) [cytosol] => MAVS:DDX58 [cytosol]
Inhibitors (-): 1C:MAVS [mitochondrial outer membrane] | DDX58:1B [cytosol] | TRIM25:1C [cytosol]
Where:
  MAVS:DDX58 = complex of MAVS, DDX58 (RIGI)
PMID: 16125763, 16127453

(11) N interacts with MDA5
hRSV nucleoprotein N, localized in viral inclusion bodies near the host cell plasma membrane, binds MDA5 (IFIH1), downregulating the interferon response activated by the MAVS:IFIH1 complex assembly (Lifland et al, 2012).
Reaction: Protein N decamer + RSV dsRNA:IFIH1 => RSV dsRNA:IFIH1:N
Takes place in: cytosol
Where:
  Protein N decamer = complex of 10 p-N
  p-N: with O4'-phospho-L-tyrosine at 38
  RSV dsRNA:IFIH1 = complex of IFIH1, RSV dsRNA
  RSV dsRNA:IFIH1:N = complex of IFIH1, Protein N decamer, RSV dsRNA
PMID: 22623778
Follows, from another pathway: Protein N forms decamers (in Maturation of hRSV A proteins); dsRNA binds to MDA5 (in DDX58/IFIH1-mediated induction of interferon-alpha/beta)

(12) RSV N binds PKR
Protein kinase R (EIF2AK2) is activated during viral infection by binding to dsRNA, followed by subsequent dimerization and autophosphorylation. It is also activated by interferon-induced ISGylation. PKR activation leads to a general shutdown of both host and viral protein translation through phosphorylation of the alpha subunit of eukaryotic translation initiation factor 2 (EIF2S1/eIF-2-alpha). hRSV nucleoprotein N binds PKR, decreasing EIF2S1 phosphorylation and reactivating translation of viral proteins despite interferon signaling (Groskreutz et al, 2010).
Reaction: Protein N decamer + EIF2AK2 => EIF2AK2:N
Takes place in: cytosol
Where:
  EIF2AK2:N = complex of Protein N decamer, EIF2AK2
PMID: 20519500
Follows, from another pathway: Protein N forms decamers (in Maturation of hRSV A proteins)

Genes (34): CREBBP, CUL5, EIF2AK2, ELOB, ELOC, EP300, IFIH1, IFNA1, IFNA10, IFNA14, IFNA16, IFNA17, IFNA2, IFNA21, IFNA4, IFNA5, IFNA6, IFNA7, IFNA8, IFNAR1, IFNAR2, IFNB1, IRF3, JAK1, MAVS, RBX1, RIGI, RPS27A, STAT2, TRIM25, TYK2, UBA52, UBB, UBC
Human respiratory syncytial virus A2 genes: 1B, 1C, N